EC 3.1.3.64: phosphatidylinositol-3-phosphatase (BRENDA) (part 1 of 2)
KEGG pathways: Inositol phosphate metabolism
MetaCyc pathways: 3-phosphoinositide degradation; C25,25 CDP-archaeol biosynthesis; phosphatidylinositol biosynthesis I (bacteria)

Protein:
- Rattus norvegicus, Homo sapiens, Chlorocebus aethiops, Mus musculus, Saccharomyces cerevisiae, Legionella pneumophila, Caenorhabditis elegans [Lips 1989, Srivastava 2005, Choudhury 2006, Bolis 2007, Cao 2007, Zou 2009, Vergne 2010, Lee 2010, Taguchi-Atarashi 2010, Mochizuki 2013, Toulabi 2013, Franklin 2013, Lu 2012, Pham 2018]
- gene mtmr2; Homo sapiens [Franklin 2011]
- myotubularins MTM1 and MTMR6; Homo sapiens [Schaletzky 2003]
- two enzyme forms: type I and type II 3-phosphatase; Rattus norvegicus [Caldwell 1991]
- LLO_3270 (D3HMN4); Legionella longbeachae, Legionella longbeachae NSW150 [Toulabi 2013]
- mtm-9 (Q965W9); Caenorhabditis elegans [Bolis 2007]
- MTM1 (Q13496); Homo sapiens [Tronchere 2004]
- Mtmr1 (Q9Z2C4); Mus musculus [Bolis 2007]
- MTMR12 (Q9C0I1) (adapter subunit 3-PAP of phosphatidylinositol 3-phosphate phosphatase); Homo sapiens [Nandurkar 2001]
- MTMR14 (Q8NCE2); Homo sapiens [Tosch 2006]
- MTMR2 (Q13614); Homo sapiens [Robinson 2005]

Reaction and mechanism:
- 1-phosphatidyl-1D-myo-inositol 3-phosphate + H2O = 1-phosphatidyl-1D-myo-inositol + phosphate (hJUMPY has a phosphatidylinositol 3-phosphatase activity and also shares the same substrate specificity as myotubularin); Homo sapiens [Tosch 2006]
- 1-phosphatidyl-1D-myo-inositol 3-phosphate + H2O = 1-phosphatidyl-1D-myo-inositol + phosphate (two-step reaction mechanism); Homo sapiens [Schaletzky 2003]

Natural substrates and products:
- MTMR1, MTMR2, MTMR3, MTMR4, MTMR6, MTMR7, MTMR8 and Jumpy (also known as MTMR14), possess an active phosphatase domain, that specifically dephosphorylates 1-phosphatidyl-1D-myo-inositol 3-phosphate and phosphatidylinositol 3,5-bisphosphate at position 3 on inositol ring; Mus musculus, Homo sapiens [Vergne 2010]
- MTMR2, a phosphoinositide-3-phosphatase, associates with MTMR13, a membrane-associated pseudophosphatase also mutated in type 4B Charcot-Marie-tooth disease; Homo sapiens [Robinson 2005]
- MTMR6 interacts with GDP-bound Rab1B via the GRAM domain; Mus musculus [Mochizuki 2013]
- MTMR6 is a negative regulator of the Ca2+-activated K+ channel KCa3.1 requiring MTMR6 enzyme activity with 1-phosphatidyl-1D-myo-inositol 3-phosphate, and the CC domain; Homo sapiens [Srivastava 2005]
- PSD-95 interacts with MTMR2. MTMR2 is a 3-phosphatase specific for the phosphoinositides PI(3)P and PI(3,5)P2; Homo sapiens [Lee 2010]
- PtdIns3P phosphatase binds protein DFCP1, which is associated with autophagosome formation, and DFCP1 localizes to the endoplasmic reticulum and omegasomes; Homo sapiens [Taguchi-Atarashi 2010]
- enzyme deficiency is involved in XLMTM myopathies; Homo sapiens [Tronchere 2004]
- 1-phosphatidyl-1D-myo-inositol 3,5-bisphosphate + H2O -> 1-phosphatidyl-1D-myo-inositol 5-phosphate + phosphate; Homo sapiens, Mus musculus, Saccharomyces cerevisiae [Tronchere 2004, Robinson 2005, Vergne 2010, Franklin 2011, Lee 2010]
- 1-phosphatidyl-1D-myo-inositol 3-phosphate + H2O -> 1-phosphatidyl-1D-myo-inositol + phosphate; Homo sapiens, Mus musculus, Saccharomyces cerevisiae [Tronchere 2004, Robinson 2005, Srivastava 2005, Vergne 2010, Franklin 2011, Lee 2010]
- inositol 1,3-bisphosphate + H2O -> inositol 1-phosphate + phosphate (type I enzyme may regulate inositol 1,3-bisphosphate levels in cells and is designated inositol-polyphosphate 3-phosphatase); Rattus norvegicus [Caldwell 1991]
- phosphatidylinositol 3,5-bisphosphate + H2O -> phosphatidylinositol 5-phosphate + phosphate (physiologically relevant substrate; product: product could activate enzyme by a positive feedback mechanism); Homo sapiens [Schaletzky 2003]
- phosphatidylinositol 3-phosphate + H2O -> phosphatidylinositol + phosphate (enzyme may terminate a metabolic signal or regulate precursor levels for other phosphatidylinositols that are phosphorylated in the D-3 position); Rattus norvegicus [Lips 1989]
- phosphatidylinositol 3-phosphate + H2O -> phosphatidylinositol + phosphate (phosphoinositide metabolism); Homo sapiens [Schaletzky 2003]
- phosphatidylinositol 3-phosphate + H2O -> phosphatidylinositol + phosphate (type II enzyme functions primarily to metabolize phosphatidylinositol 3-phosphate and is designated phosphatidylinositol-3-phosphatase); Rattus norvegicus [Caldwell 1991]

Substrates and products:
- analysis of binding between recombinant MTMR2 and MTMR13, overview; Homo sapiens [Robinson 2005]
- myotubularins, e.g. MTM1 and MTMR6, are a family of phosphatidylinositol 3-phosphate phosphatases; Homo sapiens [Schaletzky 2003]
- not: inositol 1,3,4,5-tetrakisphosphate, inositol 1,3,4-trisphosphate or inositol 3,4-bisphosphate; Rattus norvegicus [Caldwell 1991]
- not: phosphatidylinositol 3,4,5-trisphosphate; Homo sapiens [Nandurkar 2001]
- not: phosphatidylinositol 4-phosphate, phosphatidylinositol 4,5-bisphosphate, phosphatidylinositol 1,3-bisphosphate; Rattus norvegicus [Lips 1989]
- the adapter subunit 3-PAP of phosphatidylinositol 3-phosphate phosphatase alone is catalytically inactive; Homo sapiens [Nandurkar 2001]
- the enzyme shows specificity for 1-phosphatidyl-1D-myo-inositol 3-phosphate and 1-phosphatidyl-1D-myo-inositol 3,3-bisphosphate independent of the side acyl chain length; Homo sapiens [Tronchere 2004]
- 1-hexanoyl-2-lysophosphatidyl-1D-myo-inositol 3,5-bisphosphate + H2O -> 1-hexanoyl-2-lysophosphatidyl-1D-myo-inositol 5-phosphate + phosphate; Homo sapiens [Tronchere 2004]
- 1-phosphatidyl-1D-myo-inositol 3,5-bisphosphate + H2O -> 1-phosphatidyl-1D-myo-inositol 5-phosphate + phosphate; Legionella pneumophila [Toulabi 2013]
- 1-phosphatidyl-1D-myo-inositol 3-phosphate + H2O -> 1-phosphatidyl-1D-myo-inositol + phosphate; Legionella pneumophila [Toulabi 2013]
- 1-phosphatidyl-1D-myo-inositol 3-phosphate + H2O -> 1-phosphatidyl-1D-myo-inositol + phosphate (enzyme shows specific enzymatic activity against PI(3)P but no detectable activity against PI(3,5)P2); Legionella longbeachae, Legionella longbeachae NSW150 [Toulabi 2013]
- hexanoylglyceryl 1-phosphatidyl-1D-myo-inositol 3-phosphate + H2O -> hexanoylglyceryl 1-phosphatidyl-1D-myo-inositol + phosphate; Homo sapiens [Tronchere 2004]
- inositol 1,3-bisphosphate + H2O -> inositol 1-phosphate + phosphate (two enzyme forms, type I and type II 3-phosphatase, with differing relative specificities for phosphatidylinositol 3-phosphate and inositol 1,3-bisphosphate, the catalytic efficiency of type I enzyme is 19fold higher than that of type II enzyme); Rattus norvegicus [Caldwell 1991]
- phosphatidylinositol 3,4-bisphosphate + H2O -> phosphatidylinositol 4-phosphate + phosphate; Homo sapiens [Nandurkar 2001]
- phosphatidylinositol 3,5-bisphosphate + H2O -> phosphatidylinositol 5-phosphate + phosphate; Homo sapiens, Mus musculus, Rattus norvegicus, Caenorhabditis elegans, Chlorocebus aethiops [Tosch 2006, Bolis 2007]
- phosphatidylinositol 3,5-bisphosphate + H2O -> phosphatidylinositol 5-phosphate + phosphate (MTM1 and MTMR6, in vitro; product: product causes MTM1 to form a heptameric ring and is a specific allosteric activator of MTM1, MTMR3 and MTMR6); Homo sapiens [Schaletzky 2003]
- phosphatidylinositol 3-phosphate + H2O -> phosphatidylinositol + phosphate; Homo sapiens, Mus musculus, Rattus norvegicus, Caenorhabditis elegans, Chlorocebus aethiops [Nandurkar 2001, Tosch 2006, Bolis 2007, Zou 2009]
- phosphatidylinositol 3-phosphate + H2O -> phosphatidylinositol + phosphate (MTM1 and MTMR6); Homo sapiens [Schaletzky 2003]
- phosphatidylinositol 3-phosphate + H2O -> phosphatidylinositol + phosphate (specifically removes phosphate from the D-3-ring position of the substrate); Rattus norvegicus [Lips 1989]
- phosphatidylinositol 3-phosphate + H2O -> phosphatidylinositol + phosphate (two enzyme forms, type I and type II 3-phosphatase, with differing relative specificities for phosphatidylinositol 3-phosphate and inositol 1,3-bisphosphate, hydrolysis by type II enzyme at 3times the rate of type I enzyme); Rattus norvegicus [Caldwell 1991]

Metals and ions:
- no metal ion requirement; Rattus norvegicus [Lips 1989]

Activators (+):
- myotubularin-related protein 6 is activated up to 28fold in the presence of phosphatidylserine liposomes, myotubularin-related protein 6 activity in the presence of myotubularin-related protein 9 and assayed in phosphatidylserine liposomes increases 84fold; Homo sapiens [Zou 2009]
- EDTA (maximally active in the presence of EDTA); Rattus norvegicus [Lips 1989, Caldwell 1991]
- EDTA (optimum at 1.5-3 mM); Rattus norvegicus [Lips 1989]
- EGTA (activation, optimum at 1.5-3 mM); Rattus norvegicus [Lips 1989]
- myotubularin-related protein 9 (myotubularin-related protein 9 increases the binding of myotubularin-related protein 6 to phospholipids without changing the lipid binding profile, myotubularin-related protein 9 increases the 3-phosphatase activity of myotubularin-related protein 6 up to 6fold, myotubularin-related protein 9 potentiates the effects of myotubularin-related protein 6 on apoptosis); Homo sapiens [Zou 2009]
- octyl glucoside; Rattus norvegicus [Caldwell 1991]
- octyl glucoside (biphasic dependence of activity on octyl glucoside); Rattus norvegicus [Lips 1989]
- phosphatidylinositol 3-phosphate (substrate is a weak allosteric activator of MTM1 capable of binding at a regulatory site on the monomeric enzyme, no physiological activator); Homo sapiens [Schaletzky 2003]
- phosphatidylinositol 4-phosphate (phosphatidylinositol 4-phosphate increases myotubularin-related protein 6 activity in the presence of myotubularin-related protein 9 in 100% phosphatidylserine); Homo sapiens [Zou 2009]
- phosphatidylinositol 5-phosphate (allosteric activator, phosphatidylinositol 5-phosphate and increases myotubularin-related protein 6 activity in the presence of myotubularin-related protein 9 in 100% phosphatidylserine); Homo sapiens [Zou 2009]
- phosphatidylinositol 5-phosphate (causes MTM1 to form a heptameric ring and is a specific allosteric activator of MTM1, MTMR3 and MTMR6, activates MTM1 activity toward both phosphatidylinositol 3-phosphate and phosphatidylinositol 3,5-bisphosphate); Homo sapiens [Schaletzky 2003]
- phosphatidylserine (myotubularin-related protein 6 activity increases 1.8fold in both 50% and 100% phosphatidylserine); Homo sapiens [Zou 2009]

Inhibitors (-):
- in the presence of myotubularin-related protein 9 , both phosphatidylinositol 4-phosphate and phosphatidylinositol 5-phosphate have an inhibitory effect on myotubularin-related protein 6 activity in 50% phosphatidylserine, the 3-phosphatase activity decreases 30 and 40% for phosphatidylinositol 4-phosphate and phosphatidylinositol 5-phosphate, respectively; Homo sapiens [Zou 2009]
- not inhibited by EDTA or EGTA; Rattus norvegicus [Lips 1989]
- Ca2+ (in the millimolar range, 1 mM: 50-75% inhibition); Rattus norvegicus [Lips 1989]
- Mg2+ (in the millimolar range, slightly less potent than Ca2+); Rattus norvegicus [Lips 1989]
- type III PI3K regulatory subunit hVps15 (i.e. p150, MTMR2 binding results in inhibition of phosphatase activity and in diminution of hVps34-Rab7 interaction important for PI3P synthesis); Homo sapiens [Vergne 2010]
- VO43- (0.1 mM: 15% inhibition, 0.5 mM: 95% inhibition); Rattus norvegicus [Lips 1989]
- Zn2+ (0.5 mM: 90% inhibition); Rattus norvegicus [Lips 1989]

KM:
- 0.0008 mM for Inositol 1,3-bisphosphate (type I enzyme); Rattus norvegicus [Caldwell 1991]
- 0.0037 mM for Inositol 1,3-bisphosphate (type II enzyme); Rattus norvegicus [Caldwell 1991]

Function:
- PI3P is a substrate for PIP5-kinase, Fab1, also named PIKfyve, an enzyme that generates phosphoinositide 1-phosphatidyl-1D-myo-inositol 3,5-diphosphate; Mus musculus, Homo sapiens [Vergne 2010]
- WIPI-1alpha, a homologue of the yeast autophagy protein Atg18, directly binds PtdIns3P and forms puncta in mammalian cells in a PI 3-kinasedependent manner; Homo sapiens [Taguchi-Atarashi 2010]
- malfunction (MTMR2-deficient mice develop CMT4B1-like neuropathy and azoospermia. MTMR13-deficient mice manifest myelin outfoldings in peripheral nerves. Jumpy or MTMR14-/- mice display muscle weakness and fatigue similar to patients with centronuclear myopathy); Mus musculus [Vergne 2010]
- malfunction (activity of SidP rescues the growth phenotype of a yeast strain defective in PI(3)P phosphatase activity); Legionella pneumophila [Toulabi 2013]
- malfunction (four of the fifteen PI3P phosphatases present in mammals have been linked to serious human diseases. MTM1 defects cause X-linked myotubular myopathy also known as centronuclear myopathy, a severe congenital disorder affecting the physiology of skeletal muscle fibers and characterized by centrally localized nuclei and hypotonia. More than two hundred different mutations, truncations and missenses, in MTM1 are reported in XLMTM patients that result in loss or decrease of MTM1 level. MTMR2 and MTMR13 are mutated in two forms of Charcot-Marie-Tooth type 4B, CMT type 4, disease, an autosomal recessive disorder of the peripheral nervous system characterized by nerve demyelination and myelin outfoldings. CMT type 4B1 is caused by missense or deletion mutations in MTMR2 gene that result in MTMR2 loss of function. In addition to CMT4B1, one patient manifests azoospermia suggesting that MTMR2 also plays a role in testis); Homo sapiens [Vergne 2010]
- malfunction (inactivating mtm-1, blocks phagosome maturation); Caenorhabditis elegans [Lu 2012]
- malfunction (inactivation or knockdown of MTMR3 initiates autophagosome formation, and overexpression of wild-type MTMR3 led to significantly smaller nascent autophagosomes and a net reduction in autophagic activity); Homo sapiens [Taguchi-Atarashi 2010]
- malfunction (knockdown of MTMR2 reduces excitatory synapse number and suppresses synaptic transmission. Mutations in the MTMR2 gene in Schwann cells lead to a severe demyelinating peripheral neuropathy known as Charcot-Marie-Tooth disease type 4B1. Knockdown of MTMR2 in cultured neurons markedly reduces excitatory synapse density and function. It causes a marked reduction in the frequency, but not amplitude, of miniature EPSCs. This effect is rescued by wild-type MTMR2 but not by a mutant MTMR2 lacking PSD-95 binding or 3-phosphatase activity. MTMR2 knockdown leads to a decrease in the intensity of EEA1-positive early endosomes in dendrites but increases the intensity in the cell body region. Moreover, MTMR2 suppression promotes endocytosis, but not recycling, of the GluR2 subunit of AMPA receptors, which is an endosomal cargo. MTMR2 knockdown reduces spine density by suppressing spine maintenance, and not formation); Homo sapiens [Lee 2010]
- malfunction (reduction of MTMR6 accelerates the transport of vesicular stomatitis virus glycoprotein in which Rab1B is involved. Furthermore, reduction of MTMR6 or Rab1B inhibits the formation of the tubular omegasome that is induced by overexpression of DFCP1 in autophagy); Mus musculus [Mochizuki 2013]
- metabolism (autophagy initiation depends on the balance between PI 3-kinase and PI 3-phosphatase activity); Homo sapiens [Taguchi-Atarashi 2010]
- metabolism (autophagy initiation is strictly dependent on phosphatidylinositol 3-phosphate synthesis. PI3P production is under tight control of PI3Kinase, hVps34, in complex with Beclin-1. PI3P metabolism involved in autophagy initiation is further regulated by the PI3P phosphatases Jumpy and MTMR3, and other PI3P phosphatases might be involved in this process); Mus musculus, Homo sapiens [Vergne 2010]
- physiological function (MTM-1 antagonizes the activities of piki-1 (PI 3-kinase) and vps-34 (PI 3-kinase) on phagosomes); Caenorhabditis elegans [Lu 2012]
- physiological function (MTM-1 down-regulates phagosomal PtdIns(3)P, this is demonstrated in mtm-1 mutant embryos where the level of the PtdIns(3)P on phagosomes is significantly higher than in wild-type embryos); Caenorhabditis elegans [Lu 2012]
- physiological function (MTMR4 knockdown markedly suppresses the motility, fusion, and fission of phosphatidylinositol 3-phosphate-enriched structures, resulting in decreases in late endosomes, autophagosomes, and lysosomes, and enlargement of phosphatidylinositol 3-phosphate-enriched early and late endosomes. In amino acid- and serum-starved cells, MTMR4 knockdown decreases both autophagosomes and autolysosomes and markedly increased phosphatidylinositol 3-phosphate-containing autophagosomes and late endosome. MTMR4 knockdown inhibits the nuclear translocation of starvation stress responsive transcription factor-EB with reduced expression of lysosome-related genes in starved cells); Homo sapiens [Pham 2018]
- physiological function (PSD-95 binding and phosphatase activities of MTMR2 are required for excitatory synapse maintenance. PSD-95-interacting MTMR2 contributes to the maintenance of excitatory synapses by inhibiting excessive endosome formation and destructive endosomal traffic to lysosomes. PSD-95 interacts with and promotes spine localization of MTMR2); Homo sapiens [Lee 2010]
- physiological function (autophagy initiation depends on the balance between PI 3-kinase and PI 3-phosphatase activity. Effect of MTMR3 on the cellular distribution of PtdIns3P, overview); Homo sapiens [Taguchi-Atarashi 2010]
- physiological function (the enzyme plays central role in autophagy, overview); Saccharomyces cerevisiae [Vergne 2010]
- physiological function (the enzyme plays central role in autophagy, overview. MTM1 might be involved in membrane traffic and regulates intracellular trafficking of Glut-4 and EGF receptor, respectively, on ruffles at the plasma membrane, on early endosomes and partially on late endosomes. In muscle fibers, MTMR14 regulates Ca2+ homeostasis by dephosphorylating PI3,5P2, an activator of Ca2+ release channel ryanodine receptor 1. In Schwann cells MTMR2 plays an important role in membrane homeostasis at the plasma membrane during the process of myelination. MTMR2 binds to type III PI3K regulatory subunit, hVps15 (p150), which results in inhibition of phosphatase activity and in diminution of hVps34-Rab7 interaction important for PI3P synthesis. Regulation and cellular functions of PI3P phosphatases, protein interacting partners of active PI3P phosphatases, overview); Homo sapiens [Vergne 2010]
- physiological function (the enzyme plays central role in autophagy, overview. Regulation and cellular functions of PI3P phosphatases, protein interacting partners of active PI3P phosphatases, overview); Mus musculus [Vergne 2010]

Localisation:
- the enzyme associates with membranes where substrates are localized mediated by membrane-associated pseudophosphatase MTMR13, overview; Homo sapiens [Robinson 2005]
- transient transfection in COS-1 cells: EYFP-tagged hJUMPY is localized to cytoplasmic reticular structures and displays a concentration near the nucleus, and plasma membrane ruffles also containes hJUMPY. Different variants described (C330S, R336Q and Y462C) display a similar localization pattern to the wild-type construct; Homo sapiens [Tosch 2006]
- autophagic vacuole; Homo sapiens [Pham 2018]
- cytoplasm; Mus musculus [Mochizuki 2013]
- cytosol (platelet); Homo sapiens [Nandurkar 2001]
- endosome; Homo sapiens [Taguchi-Atarashi 2010]
- endosome (MTM1 is present on ruffles at the plasma membrane, on early endosomes and partially on late endosomes); Homo sapiens [Vergne 2010]
- endosome (MTM1 localizes to both early and late endosomes and associates with the hVPS15/hVPS34 complex. Both Rab7 and MTM1 bind to hVPS15, the hVPS34 adapter molecule that regulates hVPS34 activity through its interactions with Rab5 and Rab7. The WD40 domain of hVPS15 mediates binding to Rab5, Rab7 and MTM1. Consequently, binding of the hVPS15/hVPS34 complex to the Rab GTPases and MTM1 is mutually exclusive); Homo sapiens [Cao 2007]
- endosome (late endosome); Homo sapiens [Pham 2018]
- endosome (membranes of late endosome, MTMR2-MTMR13 complex); Homo sapiens [Robinson 2005]
- endosome (predominantly); Homo sapiens [Lee 2010]
- endosome (treatment with multiple MAPK inhibitors results in a MTMR2 localization shift from Rab5-positive endosomes to the more proximal APPL1-positive endosomes); Homo sapiens [Franklin 2013]
- intracellular; Mus musculus, Homo sapiens, Saccharomyces cerevisiae [Vergne 2010]
- lysosome; Homo sapiens [Taguchi-Atarashi 2010]
- lysosome (membranes); Homo sapiens [Robinson 2005]
- membrane; Rattus norvegicus [Lips 1989, Caldwell 1991]
- membrane (associated, MTMR2-MTMR13 complex); Homo sapiens [Robinson 2005]
- membrane (when hypoosmotic stress is induced in COS7 cells, a condition that increases PtdIns(3,5)P2 levels, MTMR2 delocalizes to membranes of intracellular vacuoles); Homo sapiens [Bolis 2007]
- perinuclear space (condensed in the perinuclear region in a microtubule-dependent manner. Rab1B regulates the localization of MTMR6); Mus musculus [Mochizuki 2013]
- phagosome; Homo sapiens [Taguchi-Atarashi 2010]
- plasma membrane (MTM1 is present on ruffles at the plasma membrane, on early endosomes and partially on late endosomes); Homo sapiens [Vergne 2010]
- plasma membrane (immunofluorescent microscopy demonstrate that both the MTMR6 coiled-coil (CC)(aa 512-621) and pleckstrin homology/GRAM (PH/G) (aa 1-106) domains are required to co-localize MTMR6 to the plasma membrane with KCa3.1); Homo sapiens [Choudhury 2006]
- soluble (predominantly); Rattus norvegicus [Caldwell 1991]
- soluble (soluble fraction); Rattus norvegicus [Lips 1989]
- synapse (MTMR2 is localized to excitatory synapses of central neurons, localization in synaptic membrane, cytosol, and vesicles); Homo sapiens [Lee 2010]

Source tissue:
- PSD-95 interacts with and promotes spine localization of MTMR2; Homo sapiens [Lee 2010]
- hJUMPY is also expressed in several other tissues; Homo sapiens [Tosch 2006]
- A-549 cell; Homo sapiens [Pham 2018]
- brain; Rattus norvegicus, Mus musculus [Caldwell 1991, Mochizuki 2013]
- brain (adapter subunit 3-PAP mRNA, 2 transcripts of 5.5 and 2.5 kb); Homo sapiens [Nandurkar 2001]
- COS-7 cell; Chlorocebus aethiops [Bolis 2007]
- embryo; Caenorhabditis elegans [Lu 2012]
- fibroblast; Homo sapiens [Tronchere 2004]
- ganglion (satellite cells of dorsal root ganglia); Rattus norvegicus [Bolis 2007]
- heart; Mus musculus [Mochizuki 2013]
- heart (adapter subunit 3-PAP mRNA, 2 transcripts of 5.5 and 2.5 kb); Homo sapiens [Nandurkar 2001]
- HeLa cell; Homo sapiens [Franklin 2013]
- hippocampus; Homo sapiens [Lee 2010]
- kidney; Mus musculus [Mochizuki 2013]
- kidney (adapter subunit 3-PAP mRNA, highest abundance in liver, kidney, lung and placenta, 2 transcripts of 5.5 and 2.5 kb); Homo sapiens [Nandurkar 2001]
- liver; Homo sapiens, Mus musculus [Schaletzky 2003, Mochizuki 2013]
- liver (adapter subunit 3-PAP mRNA, highest abundance in liver, kidney, lung and placenta, 2 transcripts of 5.5 and 2.5 kb); Homo sapiens [Nandurkar 2001]
- lung; Mus musculus [Mochizuki 2013]
- lung (adapter subunit 3-PAP mRNA, highest abundance in liver, kidney, lung and placenta, 2 transcripts of 5.5 and 2.5 kb); Homo sapiens [Nandurkar 2001]
- motoneuron; Rattus norvegicus [Bolis 2007]
- muscle; Homo sapiens [Tosch 2006]
- myoblast; Homo sapiens [Tronchere 2004]
- myotube; Chlorocebus aethiops [Bolis 2007]
- myotube (fibroblast cell line); Homo sapiens [Tronchere 2004]
- neuron; Mus musculus, Homo sapiens [Vergne 2010]
- neuron (peripheral and central neurons, MTMR2 is localized to excitatory synapses of central neurons); Homo sapiens [Lee 2010]
- neuron (sensory neuron); Rattus norvegicus [Bolis 2007]
- NIH3T3 cell (fibroblast cells); Rattus norvegicus [Lips 1989]
- peripheral nerve (detected in vivo in axons in peripheral nerves); Rattus norvegicus [Bolis 2007]
- placenta (adapter subunit 3-PAP mRNA, highest abundance in liver, kidney, lung and placenta, 2 transcripts of 5.5 and 2.5 kb); Homo sapiens [Nandurkar 2001]
- platelet (isolation of adapter subunit 3-PAP immunoprecipitates); Homo sapiens [Nandurkar 2001]
- Schwann cell; Homo sapiens [Vergne 2010, Lee 2010]
- Schwann cell (detected in vivo in the cytoplasm of myelin-forming and nonmyelinforming Schwann cells); Rattus norvegicus [Bolis 2007]
- skeletal muscle; Homo sapiens [Vergne 2010]
- spinal cord (ventral roots of spinal cord); Rattus norvegicus [Bolis 2007]
- spleen; Mus musculus [Mochizuki 2013]
- testis (contains a spliced isoform); Mus musculus [Mochizuki 2013]

Post-translational modification:
- phosphoprotein (ERK1/2 is the kinase responsible for phosphorylating MTMR2 at position Ser58, which suggests that the endosomal targeting of MTMR2 is regulated through an ERK1/2 negative feedback mechanism); Homo sapiens [Franklin 2013]

Variants:
- MTM-6 and MTM-9 have been identified in a genetic screening as proteins required for endocytosis in coelomocytes: a dramatical alteration in PtdIns3P localization is observed in coelomocyte from mtm-6 and mtm-9 mutants; Caenorhabditis elegans [Bolis 2007]
- MTM1 overexpression in COS-7 cells extensively treated with EGF induces large endosomal vacuoles and inhibits EGFR trafficking from late endosome to lysosome, while, in myotubes, MTM1 overexpression leads to the displacement of early endosomal antigen 1 (EEA1) from early endosomes and to a decreased insulin-induced glucose uptake; Chlorocebus aethiops [Bolis 2007]
- MTMR13-defective mutant cells show altered subcellular distribution of enzyme MTMR2 in the cytoplasmic and microsomal fraction; Homo sapiens [Robinson 2005]
- MTMR6 specifically inhibits the Ca2+-activated K+ channel, KCa3.1, by dephosphorylating phosphatidylinositol-3-phosphate. Chimeric MTMs containing both the MTMR6 coiled-coil (CC)(aa 512-621) and pleckstrin homology/GRAM (PH/G) (aa 1-106) domains function like MTMR6 to inhibit KCa3.1 channel activity, whereas chimeric MTMs containing either domain alone do not; Homo sapiens [Choudhury 2006]
- Mtm1 deficient mice have, after birth, normal muscle fibers with nuclei located at the periphery. Starting at 4 weeks of age, these mice develop a progressive myopathy characterized by hypotrophy and an increasing number of fibers with centrally located nuclei; Mus musculus [Bolis 2007]
- Mtmr2-null mouse are created as an animal model for Charcot-Marie-Tooth type 4B1 by removing exon 4, which encodes part of the PH-GRAM domain. Mice are viable. In both motor and sensory nerves of mutant mice, myelin outfoldings are observed starting at 3-4 weeks after birth. Semithin analysis is performed in longitudinal section of nerves. Myelin outfoldings predominantly arise at paranodal regions extending throughout the internode. At 12-15 months of age, myelin outfoldings also arise at Schmidt-Lanterman incisures, other regions enriched in Schwann cell cytoplasm. Axonal loss is observed only in Mtmr2-null mice at later stages (around 15 months) in more distal nerves. Dysmyelinating phenotype is less severe than that observed in human Charcot-Marie-Tooth type 4B1. Mtmr2-null mice have also defects in spermatogenesis, again, starting at 3-4 weeks of age; Mus musculus [Bolis 2007]
- X-linked myotubular myopathy (XLMTM) is a severe skeletal muscle disorder affecting newborn males, characterized by hypotonia and generalized muscle weakness. More than 200 mutations in MTM1 are identified thus far in XLMTM patients leading to loss of MTM1 protein. Lack of endogenous MTM1 in XLMTM patient myoblasts does not significantly affect the pool of PtdIns3P or the localization of early endosomal antigen 1 (EEA1); Chlorocebus aethiops [Bolis 2007]
- deletion of the GRAM domain (amino acids 142-617) abolishes the binding of Rab1B; Mus musculus [Mochizuki 2013]
- generation of an MTMR2 shRNA (sh-M1) that reduces exogenous MTMR2 expression in HEK 293T cells by about 80%, and endogenous MTMR2 expression in cultured hippocampal neurons by about 55%. MTMR2 knockdown in cultured hippocampal neurons leading to a marked reduction in the number of excitatory synapses, defined as PSD-95-positive dendritic spines, compared with neurons expressing empty shRNA vector; Homo sapiens [Lee 2010]
- hJUMPY shows strong homology to the catalytic loop of myotubularin and is highly conserved through evolution; Homo sapiens [Tosch 2006]
- it is demonstrated that putative loss of function mutations in MTMR2 cause Charcot-Marie-Tooth type 4B1 (CMT4B1). Additional mutations are identified mainly in familial CMT4B1 cases. Most of the MTMR2 identified mutations affect the broad PTP domain, resulting in loss of the enzymatic activity, as has been functionally demonstrated for some of them; Homo sapiens [Bolis 2007]
- knockdown of MTMR3 increases autophagosome formation, and overexpression of wild-type MTMR3 led to significantly smaller nascent autophagosomes and a net reduction in autophagic activity; Homo sapiens [Taguchi-Atarashi 2010]
- loss of endosomal phosphatidylinositol 3-phosphate upon overexpression of wild-type MTM1, but not a phosphatase-dead MTM1C375S mutant, results in altered early and late endosomal phosphatidylinositol 3-phosphate levels and rapid depletion of early endosome antigen-1; Homo sapiens [Cao 2007]
- mutation of His-469 to the amino acid found in the disease state inactivates; Homo sapiens [Schaletzky 2003]
- myotubularins all share a PH-GRAM (Pleckstrin Homology-Glucosyltransferase, Rab-like GTPase Activators and Myotubularins) domain at the N-terminus, a protein tyrosine phosphatase domain and a coiled-coil region at the C-terminus. The PHGRAM domain binds to poliphosphoinositides, mainly PtdIns5P and PtdIns(3,5)P2 and in MTMR2, it has been shown to mediate the targeting of the phosphatase to the membrane of vacuoles formed under hypoosmotic stress; Homo sapiens [Bolis 2007]
- putative loss of function mutations in MTMR13, encoding a catalytically inactive phosphatase, cause Charcot-Marie-Tooth type 4B2 (CMT4B2). The first reported mutation is an in frame deletion removing part of the DENN domain at the N-terminus of the protein. DENN/GEF/AEX-3 is a well-conserved motif in signaling molecules. Cytoplasmic proteins lacking part of this domain delocalize to the nucleus where they might activate other proteins; Homo sapiens [Bolis 2007]
- several interactions between active and inactive myotubularins have been demonstrated. The active MTMR2 phosphatase binds to MTMR5 and MTMR13, which are both inactive enzymes; Homo sapiens [Bolis 2007]
- C330S (strong decrease in enzymatic activity (27% of wild type activity), mutant displays a similar localization pattern to the wild-type construct); Homo sapiens [Tosch 2006]
- C336S (inactive MTMR6 active site mutant); Homo sapiens [Schaletzky 2003]
- C375S (a phosphatase-dead mutant of MTM1 also localizes in early and late endosomes); Homo sapiens [Cao 2007]
- C375S (inactive MTM1 mutant, catalytic cysteine); Homo sapiens [Schaletzky 2003]
- C407S (catalytically inactive); Homo sapiens [Pham 2018]
- C413S (a dominant-negative inactive mutant of myotubularin-related phosphatase 3. The distribution of MTMR3C413S substantially overlaps with both autophagy-related PtdIns3P-binding proteins GST-2xFYVE and GFP-LC3, demonstrating that the amount of PtdIns3P is focally increased in areas of MTMR3C413S accumulation on autophagosomes); Homo sapiens [Taguchi-Atarashi 2010]
- C417S (site-directed mutagenesis, a catalytically inactive MTMR2 variant); Homo sapiens [Franklin 2011]
- C554S (mutant does not show any activity); Legionella pneumophila [Toulabi 2013]
- D278A (site-directed mutagenesis, inactive, substrate-trapping mutant); Homo sapiens [Tronchere 2004]
- D559N (mutant does not show any activity); Legionella pneumophila [Toulabi 2013]

References:
[Lips 1989] Lips, D.L.; Majerus, P.W. The discovery of a 3-phosphomonoesterase that hydrolyzes phosphatidylinositol 3-phosphate in NIH 3T3 cells (1989), J. Biol. Chem., 264, 19911-19915.
[Caldwell 1991] Caldwell, K.K.; Lips, D.L.; Bansal, V.S.; Majerus, P.W. Isolation and characterization of two 3-phosphatases that hydrolyze both phosphatidylinositol 3-phosphate and inositol 1,3-bisphosphate (1991), J. Biol. Chem., 266, 18378-18386.
[Nandurkar 2001] Nandurkar, H.H.; Caldwell, K.K.; Whisstock, J.C.; Layton, M.J.; Gaudet, E.A.; Norris, F.A.; Majerus, P.W.; Mitchell, C.A. Characterization of an adapter subunit to a phosphatidylinositol (3)P 3-phosphatase: Identification of a myotubularin-related protein lacking catalytic activity (2001), Proc. Natl. Acad. Sci. USA, 98, 9499-9504.
[Schaletzky 2003] Schaletzky, J.; Dove, S.K.; Short, B.; Lorenzo, O.; Clague, M.J.; Barr, F.A. Phosphatidylinositol-5-phosphate activation and conserved substrate specificity of the myotubularin phosphatidylinositol 3-phosphatases (2003), Curr. Biol., 13, 504-509.
[Tronchere 2004] Tronchere, H.; Laporte, J.; Pendaries, C.; Chaussade, C.; Liaubet, L.; Pirola, L.; Mandel, J.L.; Payrastre, B. Production of phosphatidylinositol 5-phosphate by the phosphoinositide 3-phosphatase myotubularin in mammalian cells (2004), J. Biol. Chem., 279, 7304-7312.
[Robinson 2005] Robinson, F.L.; Dixon, J.E. The phosphoinositide-3-phosphatase MTMR2 associates with MTMR13, a membrane-associated pseudophosphatase also mutated in type 4B Charcot-Marie-tooth disease (2005), J. Biol. Chem., 280, 31699-31707.
[Srivastava 2005] Srivastava, S.; Li, Z.; Lin, L.; Liu, G.; Ko, K.; Coetzee, W.A.; Skolnik, E.Y. The phosphatidylinositol 3-phosphate phosphatase myotubularin-related protein 6 (MTMR6) is a negative regulator of the Ca2+-activated K+ channel KCa3.1 (2005), Mol. Cell. Biol., 25, 3630-3638.
[Tosch 2006] Tosch, V.; Rohde, H.M.; Tronchere, H.; Zanoteli, E.; Monroy, N.; Kretz, C.; Dondaine, N.; Payrastre, B.; Mandel, J.L.; Laporte, J. A novel PtdIns3P and PtdIns(3,5)P2 phosphatase with an inactivating variant in centronuclear myopathy (2006), Hum. Mol. Genet., 15, 3098-3106.
[Choudhury 2006] Choudhury, P.; Srivastava, S.; Li, Z.; Ko, K.; Albaqumi, M.; Narayan, K.; Coetzee, W.A.; Lemmon, M.A.; Skolnik, E.Y. Specificity of the myotubularin family of phosphatidylinositol-3-phosphatase is determined by the PH/GRAM domain (2006), J. Biol. Chem., 281, 31762-31769.
[Bolis 2007] Bolis, A.; Zordan, P.; Coviello, S.; Bolino, A. Myotubularin-related (MTMR) phospholipid phosphatase proteins in the peripheral nervous system (2007), Mol. Neurobiol., 35, 308-316.
[Cao 2007] Cao, C.; Laporte, J.; Backer, J.M.; Wandinger-Ness, A.; Stein, M.P. Myotubularin lipid phosphatase binds the hVPS15/hVPS34 lipid kinase complex on endosomes (2007), Traffic, 8, 1052-1067.
[Zou 2009] Zou, J.; Chang, S.C.; Marjanovic, J.; Majerus, P.W. MTMR9 increases MTMR6 enzyme activity, stability, and role in apoptosis (2009), J. Biol. Chem., 284, 2064-2071.
[Vergne 2010] Vergne, I.; Deretic, V. The role of PI3P phosphatases in the regulation of autophagy (2010), FEBS Lett., 584, 1313-1318.
[Franklin 2011] Franklin, N.E.; Taylor, G.S.; Vacratsis, P.O. Endosomal targeting of the phosphoinositide 3-phosphatase MTMR2 is regulated by an N-terminal phosphorylation site (2011), J. Biol. Chem., 286, 15841-15853.
[Lee 2010] Lee, H.W.; Kim, Y.; Han, K.; Kim, H.; Kim, E. The phosphoinositide 3-phosphatase MTMR2 interacts with PSD-95 and maintains excitatory synapses by modulating endosomal traffic (2010), J. Neurosci., 30, 5508-5518.
[Taguchi-Atarashi 2010] Taguchi-Atarashi, N.; Hamasaki, M.; Matsunaga, K.; Omori, H.; Ktistakis, N.; Yoshimori, T.; Noda, T. Modulation of local Ptdins3P levels by the PI phosphatase MTMR3 regulates constitutive autophagy (2010), Traffic, 11, 468-478.
[Mochizuki 2013] Mochizuki, Y.; Ohashi, R.; Kawamura, T.; Iwanari, H.; Kodama, T.; Naito, M.; Hamakubo, T. Phosphatidylinositol 3-phosphatase myotubularin-related protein 6 (MTMR6) is regulated by small GTPase Rab1B in the early secretory and autophagic pathways (2013), J. Biol. Chem., 288, 1009-1021.
[Toulabi 2013] Toulabi, L.; Wu, X.; Cheng, Y.; Mao, Y. Identification and structural characterization of a Legionella phosphoinositide phosphatase (2013), J. Biol. Chem., 288, 24518-24527.
[Franklin 2013] Franklin, N.E.; Bonham, C.A.; Xhabija, B.; Vacratsis, P.O. Differential phosphorylation of the phosphoinositide 3-phosphatase MTMR2 regulates its association with early endosomal subtypes (2013), J. Cell Sci., 126, 1333-1344.
[Lu 2012] Lu, N.; Shen, Q.; Mahoney, T.R.; Neukomm, L.J.; Wang, Y.; Zhou, Z. Two PI 3-kinases and one PI 3-phosphatase together establish the cyclic waves of phagosomal PtdIns(3)P critical for the degradation of apoptotic cells (2012), PLoS Biol., 10, e1001245.
[Pham 2018] Pham, H.Q.; Yoshioka, K.; Mohri, H.; Nakata, H.; Aki, S.; Ishimaru, K.; Takuwa, N.; Takuwa, Y. MTMR4, a phosphoinositide-specific 3-phosphatase, regulates TFEB activity and the endocytic and autophagic pathways (2018), Genes Cells, 23, 670-687 .